Bulk RNA-Seq Analysis Reveals Differentially Expressed Genes Associated with Lateral Branch Angle in Peanut
Bulk RNA-Seq Analysis Reveals Differentially Expressed Genes Associated with Lateral Branch Angle in Peanut. Naveed Ahmad, et al. Genes (Basel). 2022 May;13(5):841. PMC9140427, F9

The proposed regulatory network underlying branch angle formation in peanut. Blue arrows demonstrate positive regulation. Red arrows indicate repression. Dotted blue lines demonstrate indirect positive regulation. The inverted blue arrows indicate the inhibition of gravitropic growth. Gravistimulation was affected by starch and sucrose metabolism and regulation of CKs (cytokinins), SLs (Strigolactones) and auxin signaling pathways which may act synergistically in the downstream regulatory pathway of shoot gravitropism in peanut.
